Kyanoviridae endonuclease
KEGG ortholog K27510

Functional classification
* KEGG Orthology (KO) > Not Included in Pathway or Brite > Unclassified: genetic information processing > Viral proteins
